Organism: Homo sapiens
Source: UniProt tissue, tissue

Members (4):
- ATP2A3, BUD31, FN1, MYO5C

Category: Epithelial